Organism: Bacillus mycoides (strain KBAB4) (Bacillus weihenstephanensis)

Member: Lipoprotein signal peptidase, gene lspA (BcerKBAB4_3720), UniProt A9VTD3, EC 3.4.23.36
  Release of signal peptides from bacterial membrane prolipoproteins. Hydrolyzes -Xaa-Yaa-Zaa-|-(S,diacylglyceryl)Cys-, in which Xaa is hydrophobic (preferably Leu), and Yaa (Ala or Ser) and Zaa (Gly or Ala) have small, neutral side chains.
  Location: Cell membrane; Multi-pass membrane protein
  Evidence for the pathway: by sequence model

Pathway: lipoprotein biosynthesis (signal peptide cleavage) (protein modification) in Bacillus mycoides (strain KBAB4) (Bacillus weihenstephanensis).
